Complex: Ribonucleoside-diphosphate reductase 1 complex
Organism: Escherichia coli K-12
Complex Portal accession: CPX-1075
Also called: Ribonucleotide reductase 1 complex; Ribonucleotide-diphosphate reductase complex
Assembly: Heterotetramer

Catalyzes the reduction of ribonucleotides to the corresponding deoxyribonucleotides, an essential step in the de novo synthesis of monomeric precursors for DNA replication and repair. The binding of effector dATP alters the active site to select for pyrimidines over purines, whereas effectors dGTP and TTP select for substrates ADP and GDP, respectively.

Properties: The active alpha(2)beta(2) complex has a compact structure that can be reversibly converted via a dynamic conformational rearrangement to an inactive alpha(4)beta(4) state in the presence of elevated deoxyATP. The homodimeric alpha-2 subunit contains the active site, where ribonucleotide reduction occurs, and two types of allosteric effector binding sites. One effector site tunes the specificity for all four ribonucleotide substrates in response to intracellular levels of deoxyribonucleoside 5′-triphosphates (dATP, dTTP, dGTP) and ATP. The second effector site controls the rate of reduction, binding ATP to turn the enzyme on or dATP to turn it off, thus reducing enzyme activity through a negative feedback mechanism. The beta-2 subunit harbors the essential diferric-tyrosyl radical (Tyr-123) co-factor that initiates radical chemistry. The alpha(4)beta(4) complex induced by the negative effector, dATP, is a ring-like structure composed of alternating alpha(2) and beta(2) subunits.

Gene Ontology: purine nucleotide binding (GO:0017076); pyrimidine nucleotide binding (GO:0019103); ribonucleoside-diphosphate reductase complex (GO:0005971); ribonucleoside diphosphate metabolic process (GO:0009185); 2'-deoxyribonucleotide biosynthetic process (GO:0009265); ribonucleoside-diphosphate reductase activity, thioredoxin disulfide as acceptor (GO:0004748)

Components:
iron(3+) (CHEBI:29034), 4 copies
nrdA (Ribonucleoside-diphosphate reductase 1 subunit alpha, UniProt P00452), 2 copies
nrdB (Ribonucleoside-diphosphate reductase 1 subunit beta, UniProt P69924), 2 copies

EC: 1.17.4.1
Rhea reactions: RHEA:23252
PDB structures: 6w4x, 5cnv, 2xaw, 1r1r, 2r1r, 3r1r, 2xax, 4r1r, 1piz, 1pj0, 1pj1, 1yfd, 5ci2, 3uus, 2xap, 2x0x, 2xay, 1rib, 2xo4, 2xaz, 2xo5, 6r1r, 2xak, 2xav, 5r1r, 7r1r, 4erp, 4erm, 1av8, 1biq, 1jpr, 1jqc, 1mrr, 1mxr, 1pfr, 1pim, 1piu, 1piy, 1pm2, 1r65, 1rnr, 1rsr, 1rsv, 1xik, 2alx, 2av8, 2xof, 5ci3, 5cnu, 5cns, 5cnt
EMDB maps: EMD-21540
Evidence: physical interaction evidence used in manual assertion (ECO:0000353); intact:EBI-15958757
References: PMID 22160671